(Fruf)4 (Glc)1
KEGG glycan G06999

Properties:
  Mass: 828.7
  Composition: (Fruf)4 (Glc)1

Cross-references:
  CCSD
  GlyTouCan: G93494VT
  JCGGDB: JCGG-STR002593
